A biochemical reaction

[Equation]
Sphingomyelin + H2O <=> Choline + Ceramide 1-phosphate

[Compounds]
  H2O (C00001, H2O)
  Choline (C00114, C5H14NO)
  Sphingomyelin (C00550, C24H49N2O6PR)
  Ceramide 1-phosphate (C02960, C19H37NO6PR)

[Substrate-product pairs]
  Choline / Sphingomyelin (RC00017)
  Sphingomyelin / Ceramide 1-phosphate (RC00425)

[Pathways]
  Sphingolipid metabolism (map00600)
  Metabolic pathways (map01100)

The reaction described above: sphingomyelin ceramide-phosphohydrolase
KEGG reaction R02542

[Enzymes]
  sphingomyelin phosphodiesterase D (EC 3.1.4.41)

[Orthologs]
  sphingomyelin phosphodiesterase D (SMaseD, K01123)

[Cross-references]
  RHEA: 20987
